# KANK1 (KN motif and ankyrin repeat domains 1)

Organism: Homo sapiens
Source: CollecTRI2
Regulator class: candidate transcription cofactor
Content: signed links from curated resources and from text mining of abstracts (ExTRI2); counts in brackets are statements of an increase or a decrease

Activated targets (5):
- YWHAQ (tyrosine 3-monooxygenase/tryptophan 5-monooxygenase activation protein theta): ExTRI2; PMID 34917045
- MYOG (myogenin): ExTRI2; PMID 35805114
- MYOD1 (myogenic differentiation 1): ExTRI2; PMID 35805114
- CXXC5 (CXXC finger protein 5): ExTRI2; PMID 32801759, 28067315, 28436992
- YAP1 (Yes1 associated transcriptional regulator): ExTRI2; PMID 35805114, 31338836

Repressed targets (3):
- DAAM1 (dishevelled associated activator of morphogenesis 1): ExTRI2 (1 up, 1 down); PMID 28284839
- IGFBP3 (insulin like growth factor binding protein 3): ExTRI2; PMID 34349117
- IFNG (interferon gamma): ExTRI2 (0 up, 2 down); PMID 34917045

Targets with no sign in the literature, given a positive sign by the database's default rules (1):
- MMP7 (matrix metallopeptidase 7): ExTRI2; PMID 28731169
